MNXR135701: 2-Acyl-sn-glycero-3-phosphoglycerol (n-C16:1) transporter via facilitated diffusion (periplasm)

Reaction: 2-Acyl-sn-glycero-3-phosphoglycerol hexadec-9-enoyl [side 1] = 2-Acyl-sn-glycero-3-phosphoglycerol hexadec-9-enoyl [side 2]
Mass and charge balanced. Transport between compartments.
Compounds:
- 2-Acyl-sn-glycero-3-phosphoglycerol hexadec-9-enoyl (MNXM146499; seedM:cpd15347)

The same reaction in each source database:
- ModelSEED rxn07957 (2-Acyl-sn-glycero-3-phosphoglycerol (n-C16:1) transporter via facilitated diffusion (periplasm); 2-Acyl-sn-glycero-3-phosphoglycerol (n-C16:1) transporter via facilitated diffusion; 2AGPG161tipp): 2-Acyl-sn-glycero-3-phosphoglycerol hexadec-9-enoyl [outside] = 2-Acyl-sn-glycero-3-phosphoglycerol hexadec-9-enoyl [inside]
